# Cellobiose + Oxygen <=> G10590 + Hydrogen peroxide
KEGG reaction R06244

Equation:
Cellobiose + Oxygen <=> G10590 + Hydrogen peroxide

Compounds:
  Oxygen (C00007, O2)
  Hydrogen peroxide (C00027, H2O2)

Enzymes:
  1.1.3.26 Transferred to (EC 1.1.99.18)

Comment:
  Same as: R01442
